A human signalling or metabolic network element (an asterisk marks a variant)

[Definition]
CASP8 -| (RIPK1+RIPK3)

[Steps]
1) CASP8 inhibits (RIPK1+RIPK3).

[Genes]
CASP8; caspase 8 (GeneID 841)
RIPK1; receptor interacting serine/threonine kinase 1 (GeneID 8737)
RIPK3; receptor interacting serine/threonine kinase 3 (GeneID 11035)

The network described above: CASP8 regulation of RIPK1/3
KEGG network element N01663, Homo sapiens
Type: Reference

[Network maps]
Necroptosis (nt06527)

[Pathways]
Necroptosis (hsa04217)

[References]
Ofengeim D and Yuan J. Regulation of RIP1 kinase signalling at the crossroads of inflammation and cell death. Nat Rev Mol Cell Biol 14:727-36 (2013) doi:10.1038/nrm3683
Conrad M et al. Regulated necrosis: disease relevance and therapeutic opportunities. Nat Rev Drug Discov 15:348-66 (2016) doi:10.1038/nrd.2015.6
